MNXR148937: 1-alkyl-2-acyl-sn-glycero-3-phosphocholine:1-organyl-2-lyso-sn-glycero-3-phospholipid acetyltransferase

Reaction: 2-Acetyl-1-alkyl-sn-glycero-3-phosphocholine + 1-Organyl-2-lyso-sn-glycero-3-phospholipid = a 1-O-alkyl-sn-glycero-3-phosphocholine + 1-Radyl-2-acetyl-sn-glycero-3-phospholipid
Not balanced or not checked.
Compounds:
- 2-Acetyl-1-alkyl-sn-glycero-3-phosphocholine (MNXM1105112; keggC:C04598), C10H22NO7P*, charge 1, SMILES [*]OC[C@H](COP(=O)(O)OCC[N+](C)(C)C)OC(C)=O
- 1-Organyl-2-lyso-sn-glycero-3-phospholipid (MNXM739315; keggC:C05217), C3H7O6P*2, charge 0, SMILES [*]OCC(O)COP(=O)(O)O[*]
- a 1-O-alkyl-sn-glycero-3-phosphocholine (MNXM727572; chebi:30909), C8H19NO6P*, charge 0, SMILES [*]OC[C@@H](O)COP(=O)([O-])OCC[N+](C)(C)C
- 1-Radyl-2-acetyl-sn-glycero-3-phospholipid (MNXM741624; keggC:C05218), C5H9O7P*2, charge 0, SMILES [*]OCC(COP(=O)(O)O[*])OC(C)=O
EC numbers: 2.3.1.149 (platelet-activating factor acetyltransferase)

The same reaction in each source database:
- KEGG R04722 (1-alkyl-2-acyl-sn-glycero-3-phosphocholine:1-organyl-2-lyso-sn-glycero-3-phospholipid acetyltransferase): 2-Acetyl-1-alkyl-sn-glycero-3-phosphocholine + 1-Organyl-2-lyso-sn-glycero-3-phospholipid <=> 1-Radyl-2-acetyl-sn-glycero-3-phospholipid + 1-Organyl-2-lyso-sn-glycero-3-phosphocholine
